Reactions and enzymes of one metabolic pathway
1. 3-(4-sulfophenyl)butanoate = 4-sulfoacetophenone
   enzyme: no enzyme assigned
   note: This reaction represents a series of unknown conversions. They has been described as reactions analogous to those of fatty acid β-oxidation that involve the removal of a two-carbon unit from the four-carbon side chain of |FRAME: CPD-16865| |CITS: [23001656]|.; natural substrates
   ids: MetaCyc RXN-15636
2. 4-sulfoacetophenone + NADPH + H+ + dioxygen = 4-sulfophenyl acetate + NADP+ + H2O
   enzyme:  (EC 1.14.13)
   note: natural substrates
   ids: MetaCyc RXN-15637
3. 4-sulfophenyl acetate + H2O = 4-sulfophenol + acetate + H+
   enzyme:  (EC 3.1.1)
   note: natural substrates
   ids: MetaCyc RXN-15638
Gene names in square brackets are Swiss-Prot proteins with that EC number.

Pathway: 3-(4-sulfophenyl)butanoate degradation (MetaCyc pathway; reactions matched in BKMS-react)